# Single-stranded-DNA-specific exonuclease RecJ (recJ, b2892, UniProt P21893)

Organism: Escherichia coli K-12 MG1655
EC: 3.1.-.-
General function: DNA repair
Specific function: Single-stranded-DNA-specific exonuclease. Required for many types of recombinational events, although the stringency of the requirement for RecJ appears to vary with the type of recombinational event monitored and the other recombination gene products which are available.

## Gene Ontology
Function: 5'-3' exonuclease activity; DNA recombination; DNA repair; nucleic acid binding